# hypothetical protein (PA5132)

Organism: Pseudomonas aeruginosa PAO1
Location: Cytoplasmic Membrane
General function: CAAX-box protein maturation
Specific function: metallopeptidase activity